Reaction: CO2 + a reduced two electron carrier = carbon monoxide(1+) + Acceptor + H2O
Not balanced or not checked.

The same reaction in each source database:
- ModelSEED: H2O + CO + Acceptor = CO2 + Donor-H2

Names: carbon-monoxide dehydrogenase; CARBON-MONOXIDE-DEHYDROGENASE-RXN.c; anaerobic carbon monoxide dehydrogenase; carbon monoxide oxygenase; carbon-monoxide dehydrogenase (acceptor); carbon-monoxide:(acceptor) oxidoreductase; carbon-monoxide:acceptor oxidoreductase
EC numbers: 1.2.99.2 (Transferred entry: 1.2.7.4)
Source identifiers: ModelSEED rxn19251
MetaNetX MNXR175340
